SynGO synapse annotation of Kctd8
Organism: Rattus norvegicus
Type: Gene Ontology causal activity model
Rationale: Figure 1: identification of KCTD8, KCTD12, KCTD12B and KCTD16 as subunits of native GABAB receptors by AP+ MS of both GABAB1 and GABAB2 receptors. No KCTD-specific peptides were detected in affinity purifications with anti-GABAB1 and anti-GABAB2 from brains of GABAB1 and GABAB2 knockout mice, respectively. Co-assembly of the identified KCTD proteins with native GABAB receptors was further corroborated by reverse affinity purifications (Supplementary Fig. 3C + 6), western blot analysis of native gel separations of brain membrane fractions (Fig. 1C) and affinity purifications of membrane fractions of HEK293 cells expressing various combinations of differentially tagged GABAB1, GABAB2 and KCTD12 proteins (Supplementary Fig. 7a) Figure 4b: Experiment in CHO cells co-expressing GABAB, Kir3.1/3.2 channels and the different KCTD proteins. GABAB-activated Kir3 currents elicited by 25-s applications of baclofen demonstrate differences in kinetics of Kir3 currents in cells expressing KCTD8 compared to without. Taken together, the KCTD proteins endow GABAB receptors with subtype-specific properties of their G-protein signalling, regulating the the activity of voltage-gated calcium and inward-rectifier potassium channels. Given predominant localization of KCTD8 to the presynaptic plasma membrane as well as some localization to presynaptic active zone (annotations #4578 and #4949), as well as presynaptic expression of GABAB receptors, Kir3 channels and CaV channels the GO-term "G protein-coupled neurotransmitter receptor activity involved in regulation of presynaptic membrane potential" was selected.. Experimental description: "To test whether co-assembled KCTD proteins alter the functional properties of GABAB receptors, GABAB(1,2) or GABAB(1,2)-KCTD heteromultimers were co-expressed in Xenopus oocytes or Chinese hamster ovary (CHO) cells together with the Gbc-regulated effector ion channels Kir3 or Cav2.1/Cav2.2 (corresponding to P/Q-type and N-type channels)." "Finally, the KCTD effects were examined in cultured hippocampal neurons, which show robust Kir3-mediated GABAB responses18 and express KCTD proteins 8, 12 and 16 (Supplementary Fig. 11)." Genebank accession number: NP_001093642.1 (primary sequence in Supplementary Fig. 4)
Gene products: Kctd8

Annotated activities:
1. G protein-coupled neurotransmitter receptor activity, enabled by Kctd8 [cell-based assay, direct assay, electrophysiology assay, over expression analysis: PMID 20400944]